Moxifloxacin
Macaca fascicularis, Comparative Toxicogenomics Database, MeSH D000077266

Interactions in context:
- Moxifloxacin promotes the reaction [[Sodium Lactate co-treated with Pyruvates] results in increased expression of G6PC1 mRNA] (PMID 32004540)
- Moxifloxacin promotes the reaction [[Sodium Lactate co-treated with Pyruvates] results in increased expression of PEPCK1 mRNA] (PMID 32004540)

Effects on cell and tissue processes:
- Moxifloxacin promotes the reaction [[[Sodium Lactate co-treated with Pyruvates] affects ATP biosynthetic process] which results in increased abundance of Adenosine Triphosphate], in Hepatocytes, Cells, Cultured (PMID 32004540)
- Moxifloxacin results in decreased fructose 1,6-bisphosphate 1-phosphatase activity, in Hepatocytes, Cells, Cultured (PMID 32004540)
- Moxifloxacin inhibits the reaction [[Sodium Lactate co-treated with Pyruvates] results in increased gluconeogenesis], in Hepatocytes, Cells, Cultured (PMID 32004540)
- [Moxifloxacin inhibits the reaction [[Sodium Lactate co-treated with Pyruvates] results in increased gluconeogenesis]] which results in decreased abundance of Citric Acid, in Hepatocytes, Cells, Cultured (PMID 32004540)
- [Moxifloxacin inhibits the reaction [[Sodium Lactate co-treated with Pyruvates] results in increased gluconeogenesis]] which results in decreased abundance of fructose-6-phosphate, in Hepatocytes, Cells, Cultured (PMID 32004540)
- [Moxifloxacin inhibits the reaction [[Sodium Lactate co-treated with Pyruvates] results in increased gluconeogenesis]] which results in decreased abundance of fumaric acid, in Hepatocytes, Cells, Cultured (PMID 32004540)
- [Moxifloxacin inhibits the reaction [[Sodium Lactate co-treated with Pyruvates] results in increased gluconeogenesis]] which results in decreased abundance of Glucose-6-Phosphate, in Hepatocytes, Cells, Cultured (PMID 32004540)
- [Moxifloxacin inhibits the reaction [[Sodium Lactate co-treated with Pyruvates] results in increased gluconeogenesis]] which results in decreased abundance of isocitric acid, in Hepatocytes, Cells, Cultured (PMID 32004540)
- [Moxifloxacin inhibits the reaction [[Sodium Lactate co-treated with Pyruvates] results in increased gluconeogenesis]] which results in decreased abundance of Ketoglutaric Acids, in Hepatocytes, Cells, Cultured (PMID 32004540)
- [Moxifloxacin inhibits the reaction [[Sodium Lactate co-treated with Pyruvates] results in increased gluconeogenesis]] which results in decreased abundance of malic acid, in Hepatocytes, Cells, Cultured (PMID 32004540)
- [Moxifloxacin inhibits the reaction [[Sodium Lactate co-treated with Pyruvates] results in increased gluconeogenesis]] which results in decreased abundance of maltotriose, in Hepatocytes, Cells, Cultured (PMID 32004540)
- [Moxifloxacin inhibits the reaction [[Sodium Lactate co-treated with Pyruvates] results in increased gluconeogenesis]] which results in decreased abundance of ribulose 5-phosphate, in Hepatocytes, Cells, Cultured (PMID 32004540)
- [Moxifloxacin inhibits the reaction [[Sodium Lactate co-treated with Pyruvates] results in increased gluconeogenesis]] which results in decreased abundance of Uridine Diphosphate Glucose, in Hepatocytes, Cells, Cultured (PMID 32004540)
- [Moxifloxacin inhibits the reaction [[Sodium Lactate co-treated with Pyruvates] results in increased gluconeogenesis]] which results in increased abundance of Acetylcarnitine, in Hepatocytes, Cells, Cultured (PMID 32004540)
- [Moxifloxacin inhibits the reaction [[Sodium Lactate co-treated with Pyruvates] results in increased gluconeogenesis]] which results in increased abundance of Acetyl Coenzyme A, in Hepatocytes, Cells, Cultured (PMID 32004540)
- [Moxifloxacin inhibits the reaction [[Sodium Lactate co-treated with Pyruvates] results in increased gluconeogenesis]] which results in increased abundance of Cytidine Monophosphate, in Hepatocytes, Cells, Cultured (PMID 32004540)
- [Moxifloxacin inhibits the reaction [[Sodium Lactate co-treated with Pyruvates] results in increased gluconeogenesis]] which results in increased abundance of erythrose 4-phosphate, in Hepatocytes, Cells, Cultured (PMID 32004540)
- [Moxifloxacin inhibits the reaction [[Sodium Lactate co-treated with Pyruvates] results in increased gluconeogenesis]] which results in increased abundance of Glutathione Disulfide, in Hepatocytes, Cells, Cultured (PMID 32004540)
- [Moxifloxacin inhibits the reaction [[Sodium Lactate co-treated with Pyruvates] results in increased gluconeogenesis]] which results in increased abundance of Guanosine Diphosphate, in Hepatocytes, Cells, Cultured (PMID 32004540)
- [Moxifloxacin inhibits the reaction [[Sodium Lactate co-treated with Pyruvates] results in increased gluconeogenesis]] which results in increased abundance of Guanosine Monophosphate, in Hepatocytes, Cells, Cultured (PMID 32004540)
- [Moxifloxacin inhibits the reaction [[Sodium Lactate co-treated with Pyruvates] results in increased gluconeogenesis]] which results in increased abundance of Inosine Monophosphate, in Hepatocytes, Cells, Cultured (PMID 32004540)
- [Moxifloxacin inhibits the reaction [[Sodium Lactate co-treated with Pyruvates] results in increased gluconeogenesis]] which results in increased abundance of Uridine Diphosphate, in Hepatocytes, Cells, Cultured (PMID 32004540)
- Moxifloxacin results in decreased gluconeogenesis, in Hepatocytes, Cells, Cultured (PMID 32004540)
